# SMAD1-CBP complex

Organism: Homo sapiens

## Subunits
CREB-binding protein (CREBBP, UniProt Q92793), EC 2.3.1.48. Acetylates histones, giving a specific tag for transcriptional activation. Also acetylates non-histone proteins, like NCOA3 and FOXO1. Binds specifically to phosphorylated CREB and enhances its transcriptional activity toward cAMP-responsive genes. Acts as a coactivator of ALX1 in the presence of EP300.
Mothers against decapentaplegic homolog 1 (SMAD1, UniProt Q15797). Transcriptional modulator activated by BMP (bone morphogenetic proteins) type 1 receptor kinase. SMAD1 is a receptor-regulated SMAD (R-SMAD). SMAD1/OAZ1/PSMB4 complex mediates the degradation of the CREBBP/EP300 repressor SNIP1. May act synergistically with SMAD4 and YY1 in bone morphogenetic protein (BMP)-mediated cardiac-specific gene expression.